trametinib (part 2 of 4)
Homo sapiens, Comparative Toxicogenomics Database, MeSH C560077

- [sotorasib co-treated with trametinib co-treated with NVP-BKM120] results in increased expression of ERAP1 mRNA (PMID 36139627)
- [sotorasib co-treated with trametinib co-treated with NVP-BKM120] results in increased expression of ERAP2 mRNA (PMID 36139627)
- [sotorasib co-treated with trametinib co-treated with NVP-BKM120] results in decreased expression of ERFL mRNA (PMID 36139627)
- [sotorasib co-treated with trametinib co-treated with NVP-BKM120] results in decreased expression of ERO1A mRNA (PMID 36139627)
- [sotorasib co-treated with trametinib co-treated with NVP-BKM120] results in decreased expression of ESRP1 mRNA (PMID 36139627)
- [sotorasib co-treated with trametinib co-treated with NVP-BKM120] results in increased expression of ETV2 mRNA (PMID 36139627)
- [sotorasib co-treated with trametinib co-treated with NVP-BKM120] results in decreased expression of ETV4 mRNA (PMID 36139627)
- [sotorasib co-treated with trametinib co-treated with NVP-BKM120] results in decreased expression of EVI2A mRNA (PMID 36139627)
- [sotorasib co-treated with trametinib co-treated with NVP-BKM120] results in decreased expression of EWSAT1 mRNA (PMID 36139627)
- [sotorasib co-treated with trametinib co-treated with NVP-BKM120] results in increased expression of EXOC3L1 mRNA (PMID 36139627)
- [sotorasib co-treated with trametinib co-treated with NVP-BKM120] results in increased expression of EXOC3L4 mRNA (PMID 36139627)
- [sotorasib co-treated with trametinib co-treated with NVP-BKM120] results in decreased expression of EXPH5 mRNA (PMID 36139627)
- [sotorasib co-treated with trametinib co-treated with NVP-BKM120] results in decreased expression of F2RL1 mRNA (PMID 36139627)
- [sotorasib co-treated with trametinib co-treated with NVP-BKM120] results in increased expression of FAM107B mRNA (PMID 36139627)
- [sotorasib co-treated with trametinib co-treated with NVP-BKM120] results in increased expression of FAM111B mRNA (PMID 36139627)
- [sotorasib co-treated with trametinib co-treated with NVP-BKM120] results in increased expression of FAM186B mRNA (PMID 36139627)
- [sotorasib co-treated with trametinib co-treated with NVP-BKM120] results in decreased expression of FAM241A mRNA (PMID 36139627)
- [sotorasib co-treated with trametinib co-treated with NVP-BKM120] results in increased expression of FAT2 mRNA (PMID 36139627)
- [sotorasib co-treated with trametinib co-treated with NVP-BKM120] results in increased expression of FATE1 mRNA (PMID 36139627)
- [sotorasib co-treated with trametinib co-treated with NVP-BKM120] results in decreased expression of FBXO36 mRNA (PMID 36139627)
- [sotorasib co-treated with trametinib co-treated with NVP-BKM120] results in increased expression of FDXR mRNA (PMID 36139627)
- [sotorasib co-treated with trametinib co-treated with NVP-BKM120] results in decreased expression of FGF19 mRNA (PMID 36139627)
- [sotorasib co-treated with trametinib co-treated with NVP-BKM120] results in decreased expression of FHIP1A mRNA (PMID 36139627)
- [sotorasib co-treated with trametinib co-treated with NVP-BKM120] results in decreased expression of FIRRE mRNA (PMID 36139627)
- [sotorasib co-treated with trametinib co-treated with NVP-BKM120] results in decreased expression of FKBP1C mRNA (PMID 36139627)
- [sotorasib co-treated with trametinib co-treated with NVP-BKM120] results in decreased expression of FLACC1 mRNA (PMID 36139627)
- [sotorasib co-treated with trametinib co-treated with NVP-BKM120] results in decreased expression of FLNC mRNA (PMID 36139627)
- [sotorasib co-treated with trametinib co-treated with NVP-BKM120] results in decreased expression of FMN1 mRNA (PMID 36139627)
- [sotorasib co-treated with trametinib co-treated with NVP-BKM120] results in decreased expression of FNDC11 mRNA (PMID 36139627)
- [sotorasib co-treated with trametinib co-treated with NVP-BKM120] results in increased expression of FOXD4 mRNA (PMID 36139627)
- [sotorasib co-treated with trametinib co-treated with NVP-BKM120] results in decreased expression of FOXQ1 mRNA (PMID 36139627)
- [sotorasib co-treated with trametinib co-treated with NVP-BKM120] results in decreased expression of FPGT-TNNI3K mRNA (PMID 36139627)
- [sotorasib co-treated with trametinib co-treated with NVP-BKM120] results in decreased expression of FRMD4B mRNA (PMID 36139627)
- [sotorasib co-treated with trametinib co-treated with NVP-BKM120] results in decreased expression of FSCN1 mRNA (PMID 36139627)
- [sotorasib co-treated with trametinib co-treated with NVP-BKM120] results in increased expression of FYB2 mRNA (PMID 36139627)
- [sotorasib co-treated with trametinib co-treated with NVP-BKM120] results in decreased expression of GAB2 mRNA (PMID 36139627)
- [sotorasib co-treated with trametinib co-treated with NVP-BKM120] results in decreased expression of GAD1 mRNA (PMID 36139627)
- [sotorasib co-treated with trametinib co-treated with NVP-BKM120] results in decreased expression of GAL3ST1 mRNA (PMID 36139627)
- [sotorasib co-treated with trametinib co-treated with NVP-BKM120] results in increased expression of GALNT7 mRNA (PMID 36139627)
- [sotorasib co-treated with trametinib co-treated with NVP-BKM120] results in increased expression of GAS6 mRNA (PMID 36139627)
- [sotorasib co-treated with trametinib co-treated with NVP-BKM120] results in increased expression of GAS6-DT mRNA (PMID 36139627)
- [sotorasib co-treated with trametinib co-treated with NVP-BKM120] results in decreased expression of GASK1B mRNA (PMID 36139627)
- [sotorasib co-treated with trametinib co-treated with NVP-BKM120] results in decreased expression of GBP2 mRNA (PMID 36139627)
- [sotorasib co-treated with trametinib co-treated with NVP-BKM120] results in decreased expression of GCAWKR mRNA (PMID 36139627)
- [sotorasib co-treated with trametinib co-treated with NVP-BKM120] results in decreased expression of GCKR mRNA (PMID 36139627)
- [sotorasib co-treated with trametinib co-treated with NVP-BKM120] results in decreased expression of GCNT3 mRNA (PMID 36139627)
- [sotorasib co-treated with trametinib co-treated with NVP-BKM120] results in increased expression of GDAP1 mRNA (PMID 36139627)
- [sotorasib co-treated with trametinib co-treated with NVP-BKM120] results in increased expression of GHR mRNA (PMID 36139627)
- [sotorasib co-treated with trametinib co-treated with NVP-BKM120] results in decreased expression of GIPC3 mRNA (PMID 36139627)
- [sotorasib co-treated with trametinib co-treated with NVP-BKM120] results in decreased expression of GIPR mRNA (PMID 36139627)
- [sotorasib co-treated with trametinib co-treated with NVP-BKM120] results in decreased expression of GJB3 mRNA (PMID 36139627)
- [sotorasib co-treated with trametinib co-treated with NVP-BKM120] results in decreased expression of GJB4 mRNA (PMID 36139627)
- [sotorasib co-treated with trametinib co-treated with NVP-BKM120] results in decreased expression of GLDC mRNA (PMID 36139627)
- [sotorasib co-treated with trametinib co-treated with NVP-BKM120] results in decreased expression of GLUL mRNA (PMID 36139627)
- GNA11 protein mutant form results in increased susceptibility to trametinib (PMID 22733540)
- GNAQ gene mutant form results in increased susceptibility to [trametinib co-treated with omipalisib] (PMID 22733540)
- GNAQ protein mutant form results in increased susceptibility to trametinib (PMID 22733540)
- [sotorasib co-treated with trametinib co-treated with NVP-BKM120] results in decreased expression of GPNMB mRNA (PMID 36139627)
- [sotorasib co-treated with trametinib co-treated with NVP-BKM120] results in decreased expression of GPR146 mRNA (PMID 36139627)
- [sotorasib co-treated with trametinib co-treated with NVP-BKM120] results in increased expression of GPR37L1 mRNA (PMID 36139627)
- [sotorasib co-treated with trametinib co-treated with NVP-BKM120] results in increased expression of GPR39 mRNA (PMID 36139627)
- [sotorasib co-treated with trametinib co-treated with NVP-BKM120] results in decreased expression of GPR87 mRNA (PMID 36139627)
- [sotorasib co-treated with trametinib co-treated with NVP-BKM120] results in decreased expression of GRAMD1B mRNA (PMID 36139627)
- [sotorasib co-treated with trametinib co-treated with NVP-BKM120] results in decreased expression of GRB7 mRNA (PMID 36139627)
- [sotorasib co-treated with trametinib co-treated with NVP-BKM120] results in decreased expression of GRIN2D mRNA (PMID 36139627)
- [sotorasib co-treated with trametinib co-treated with NVP-BKM120] results in increased expression of GSDMC mRNA (PMID 36139627)
- [sotorasib co-treated with trametinib co-treated with NVP-BKM120] results in increased expression of GTF2IRD2 mRNA (PMID 36139627)
- [sotorasib co-treated with trametinib co-treated with NVP-BKM120] results in decreased expression of GUCA1B mRNA (PMID 36139627)
- [sotorasib co-treated with trametinib co-treated with NVP-BKM120] results in increased expression of H1-2 mRNA (PMID 36139627)
- [sotorasib co-treated with trametinib co-treated with NVP-BKM120] results in increased expression of H2AC11 mRNA (PMID 36139627)
- [sotorasib co-treated with trametinib co-treated with NVP-BKM120] results in increased expression of H2AC13 mRNA (PMID 36139627)
- [sotorasib co-treated with trametinib co-treated with NVP-BKM120] results in increased expression of H2AC6 mRNA (PMID 36139627)
- [sotorasib co-treated with trametinib co-treated with NVP-BKM120] results in increased expression of H3C10 mRNA (PMID 36139627)
- [sotorasib co-treated with trametinib co-treated with NVP-BKM120] results in increased expression of H3C2 mRNA (PMID 36139627)
- [sotorasib co-treated with trametinib co-treated with NVP-BKM120] results in increased expression of H4C14 mRNA (PMID 36139627)
- [sotorasib co-treated with trametinib co-treated with NVP-BKM120] results in increased expression of H4C8 mRNA (PMID 36139627)
- [sotorasib co-treated with trametinib co-treated with NVP-BKM120] results in increased expression of HAL mRNA (PMID 36139627)
- [sotorasib co-treated with trametinib co-treated with NVP-BKM120] results in decreased expression of HAPLN2 mRNA (PMID 36139627)
- [sotorasib co-treated with trametinib co-treated with NVP-BKM120] results in increased expression of HAS3 mRNA (PMID 36139627)
- [sotorasib co-treated with trametinib co-treated with NVP-BKM120] results in decreased expression of HBEGF mRNA (PMID 36139627)
- [sotorasib co-treated with trametinib co-treated with NVP-BKM120] results in increased expression of HECW2 mRNA (PMID 36139627)
- [sotorasib co-treated with trametinib co-treated with NVP-BKM120] results in increased expression of HERC6 mRNA (PMID 36139627)
- [sotorasib co-treated with trametinib co-treated with NVP-BKM120] results in increased expression of HEY1 mRNA (PMID 36139627)
- [sotorasib co-treated with trametinib co-treated with NVP-BKM120] results in decreased expression of HEYL mRNA (PMID 36139627)
- [sotorasib co-treated with trametinib co-treated with NVP-BKM120] results in decreased expression of HIC1 mRNA (PMID 36139627)
- [sotorasib co-treated with trametinib co-treated with NVP-BKM120] results in decreased expression of HILPDA mRNA (PMID 36139627)
- [sotorasib co-treated with trametinib co-treated with NVP-BKM120] results in decreased expression of HIVEP2 mRNA (PMID 36139627)
- [sotorasib co-treated with trametinib co-treated with NVP-BKM120] results in decreased expression of HK2 mRNA (PMID 36139627)
- [sotorasib co-treated with trametinib co-treated with NVP-BKM120] results in decreased expression of HKDC1 mRNA (PMID 36139627)
- [sotorasib co-treated with trametinib co-treated with NVP-BKM120] results in increased expression of HLA-DPA1 mRNA (PMID 36139627)
- [sotorasib co-treated with trametinib co-treated with NVP-BKM120] results in increased expression of HOGA1 mRNA (PMID 36139627)
- [sotorasib co-treated with trametinib co-treated with NVP-BKM120] results in decreased expression of HOXA13 mRNA (PMID 36139627)
- [sotorasib co-treated with trametinib co-treated with NVP-BKM120] results in decreased expression of HOXB9 mRNA (PMID 36139627)
- [sotorasib co-treated with trametinib co-treated with NVP-BKM120] results in increased expression of HOXC4 mRNA (PMID 36139627)
- [sotorasib co-treated with trametinib co-treated with NVP-BKM120] results in decreased expression of HPCAL4 mRNA (PMID 36139627)
- [sotorasib co-treated with trametinib co-treated with NVP-BKM120] results in decreased expression of HS3ST3B1 mRNA (PMID 36139627)
- [sotorasib co-treated with trametinib co-treated with NVP-BKM120] results in decreased expression of HSD17B14 mRNA (PMID 36139627)
- [sotorasib co-treated with trametinib co-treated with NVP-BKM120] results in increased expression of HSPA1A mRNA (PMID 36139627)
- [sotorasib co-treated with trametinib co-treated with NVP-BKM120] results in increased expression of HTRA1 mRNA (PMID 36139627)
- [sotorasib co-treated with trametinib co-treated with NVP-BKM120] results in increased expression of HUNK mRNA (PMID 36139627)
- [sotorasib co-treated with trametinib co-treated with NVP-BKM120] results in decreased expression of HYAL1 mRNA (PMID 36139627)
- [sotorasib co-treated with trametinib co-treated with NVP-BKM120] results in increased expression of IFI35 mRNA (PMID 36139627)
- [sotorasib co-treated with trametinib co-treated with NVP-BKM120] results in decreased expression of IFNLR1 mRNA (PMID 36139627)
- [sotorasib co-treated with trametinib co-treated with NVP-BKM120] results in decreased expression of IGF2BP3 mRNA (PMID 36139627)
- [sotorasib co-treated with trametinib co-treated with NVP-BKM120] results in decreased expression of IGFBP1 mRNA (PMID 36139627)
- [sotorasib co-treated with trametinib co-treated with NVP-BKM120] results in decreased expression of IL1B mRNA (PMID 36139627)
- [sotorasib co-treated with trametinib co-treated with NVP-BKM120] results in decreased expression of IL1RAPL1 mRNA (PMID 36139627)
- [sotorasib co-treated with trametinib co-treated with NVP-BKM120] results in decreased expression of IL6R mRNA (PMID 36139627)
- [sotorasib co-treated with trametinib co-treated with NVP-BKM120] results in increased expression of INKA1 mRNA (PMID 36139627)
- [sotorasib co-treated with trametinib co-treated with NVP-BKM120] results in decreased expression of INPP5D mRNA (PMID 36139627)
- [sotorasib co-treated with trametinib co-treated with NVP-BKM120] results in increased expression of INSYN1 mRNA (PMID 36139627)
- [sotorasib co-treated with trametinib co-treated with NVP-BKM120] results in decreased expression of IQANK1 mRNA (PMID 36139627)
- [sotorasib co-treated with trametinib co-treated with NVP-BKM120] results in increased expression of IQCN mRNA (PMID 36139627)
- [sotorasib co-treated with trametinib co-treated with NVP-BKM120] results in decreased expression of IRAK2 mRNA (PMID 36139627)
- [sotorasib co-treated with trametinib co-treated with NVP-BKM120] results in increased expression of IRF1 mRNA (PMID 36139627)
- [sotorasib co-treated with trametinib co-treated with NVP-BKM120] results in decreased expression of ISM2 mRNA (PMID 36139627)
- [sotorasib co-treated with trametinib co-treated with NVP-BKM120] results in decreased expression of ITGA10 mRNA (PMID 36139627)
- [sotorasib co-treated with trametinib co-treated with NVP-BKM120] results in decreased expression of ITGA2 mRNA (PMID 36139627)
- [trametinib co-treated with 6-bromoindirubin-3'-oxime] results in increased expression of ITGA6 protein (PMID 37116855)
- XAV939 inhibits the reaction [[trametinib co-treated with 6-bromoindirubin-3'-oxime] results in increased expression of ITGA6 protein] (PMID 37116855)
- [sotorasib co-treated with trametinib co-treated with NVP-BKM120] results in decreased expression of ITGAX mRNA (PMID 36139627)
- [sotorasib co-treated with trametinib co-treated with NVP-BKM120] results in decreased expression of ITGB3 mRNA (PMID 36139627)
- [sotorasib co-treated with trametinib co-treated with NVP-BKM120] results in decreased expression of ITGB4 mRNA (PMID 36139627)
- [sotorasib co-treated with trametinib co-treated with NVP-BKM120] results in decreased expression of ITGB8-AS1 mRNA (PMID 36139627)
- [sotorasib co-treated with trametinib co-treated with NVP-BKM120] results in decreased expression of JAK3 mRNA (PMID 36139627)
- [sotorasib co-treated with trametinib co-treated with NVP-BKM120] results in decreased expression of JAM2 mRNA (PMID 36139627)
- JUN results in decreased susceptibility to [omipalisib co-treated with trametinib] (PMID 22733540)
- [omipalisib co-treated with trametinib] results in increased phosphorylation of JUN protein (PMID 22733540)
- [sotorasib co-treated with trametinib co-treated with NVP-BKM120] results in decreased expression of KCNJ4 mRNA (PMID 36139627)
- [sotorasib co-treated with trametinib co-treated with NVP-BKM120] results in decreased expression of KCNK5 mRNA (PMID 36139627)
- [sotorasib co-treated with trametinib co-treated with NVP-BKM120] results in decreased expression of KDM7A mRNA (PMID 36139627)
- [sotorasib co-treated with trametinib co-treated with NVP-BKM120] results in decreased expression of KIAA1755 mRNA (PMID 36139627)
- [sotorasib co-treated with trametinib co-treated with NVP-BKM120] results in decreased expression of KIF17 mRNA (PMID 36139627)
- [sotorasib co-treated with trametinib co-treated with NVP-BKM120] results in decreased expression of KLF7 mRNA (PMID 36139627)
- [sotorasib co-treated with trametinib co-treated with NVP-BKM120] results in increased expression of KLHDC7A mRNA (PMID 36139627)
- [sotorasib co-treated with trametinib co-treated with NVP-BKM120] results in increased expression of KLHDC7B mRNA (PMID 36139627)
- [sotorasib co-treated with trametinib co-treated with NVP-BKM120] results in increased expression of KRT15 mRNA (PMID 36139627)
- [trametinib co-treated with 6-bromoindirubin-3'-oxime] results in increased expression of KRT17 protein (PMID 37116855)
- XAV939 inhibits the reaction [[trametinib co-treated with 6-bromoindirubin-3'-oxime] results in increased expression of KRT17 protein] (PMID 37116855)
- [sotorasib co-treated with trametinib co-treated with NVP-BKM120] results in increased expression of KRT7 mRNA (PMID 36139627)
- [sotorasib co-treated with trametinib co-treated with NVP-BKM120] results in increased expression of KRT86 mRNA (PMID 36139627)
- [sotorasib co-treated with trametinib co-treated with NVP-BKM120] results in decreased expression of LAD1 mRNA (PMID 36139627)
- [sotorasib co-treated with trametinib co-treated with NVP-BKM120] results in decreased expression of LAMA2 mRNA (PMID 36139627)
- [sotorasib co-treated with trametinib co-treated with NVP-BKM120] results in decreased expression of LAMA4 mRNA (PMID 36139627)
- [sotorasib co-treated with trametinib co-treated with NVP-BKM120] results in decreased expression of LAMC2 mRNA (PMID 36139627)
- [sotorasib co-treated with trametinib co-treated with NVP-BKM120] results in increased expression of LAPTM5 mRNA (PMID 36139627)
- [sotorasib co-treated with trametinib co-treated with NVP-BKM120] results in decreased expression of LASTR mRNA (PMID 36139627)
- [sotorasib co-treated with trametinib co-treated with NVP-BKM120] results in increased expression of LAT2 mRNA (PMID 36139627)
- [sotorasib co-treated with trametinib co-treated with NVP-BKM120] results in decreased expression of LCP1 mRNA (PMID 36139627)
- [sotorasib co-treated with trametinib co-treated with NVP-BKM120] results in decreased expression of LDLR mRNA (PMID 36139627)
- [sotorasib co-treated with trametinib co-treated with NVP-BKM120] results in decreased expression of LDLRAD1 mRNA (PMID 36139627)
- [sotorasib co-treated with trametinib co-treated with NVP-BKM120] results in increased expression of LDLRAD4 mRNA (PMID 36139627)
- [sotorasib co-treated with trametinib co-treated with NVP-BKM120] results in decreased expression of LEMD1 mRNA (PMID 36139627)
- [sotorasib co-treated with trametinib co-treated with NVP-BKM120] results in decreased expression of LGALS9 mRNA (PMID 36139627)
- [sotorasib co-treated with trametinib co-treated with NVP-BKM120] results in decreased expression of LGI3 mRNA (PMID 36139627)
- [sotorasib co-treated with trametinib co-treated with NVP-BKM120] results in decreased expression of LHX1 mRNA (PMID 36139627)
- [sotorasib co-treated with trametinib co-treated with NVP-BKM120] results in decreased expression of LHX6 mRNA (PMID 36139627)
- [sotorasib co-treated with trametinib co-treated with NVP-BKM120] results in increased expression of LINC00106 mRNA (PMID 36139627)
- [sotorasib co-treated with trametinib co-treated with NVP-BKM120] results in increased expression of LINC00506 mRNA (PMID 36139627)
- [sotorasib co-treated with trametinib co-treated with NVP-BKM120] results in decreased expression of LINC00654 mRNA (PMID 36139627)
- [sotorasib co-treated with trametinib co-treated with NVP-BKM120] results in decreased expression of LINC00659 mRNA (PMID 36139627)
- [sotorasib co-treated with trametinib co-treated with NVP-BKM120] results in increased expression of LINC00680 mRNA (PMID 36139627)
- [sotorasib co-treated with trametinib co-treated with NVP-BKM120] results in decreased expression of LINC00707 mRNA (PMID 36139627)
- [sotorasib co-treated with trametinib co-treated with NVP-BKM120] results in decreased expression of LINC00887 mRNA (PMID 36139627)
- [sotorasib co-treated with trametinib co-treated with NVP-BKM120] results in increased expression of LINC01132 mRNA (PMID 36139627)
- [sotorasib co-treated with trametinib co-treated with NVP-BKM120] results in decreased expression of LINC01356 mRNA (PMID 36139627)
- [sotorasib co-treated with trametinib co-treated with NVP-BKM120] results in increased expression of LINC01801 mRNA (PMID 36139627)
- [sotorasib co-treated with trametinib co-treated with NVP-BKM120] results in decreased expression of LINC01844 mRNA (PMID 36139627)
- [sotorasib co-treated with trametinib co-treated with NVP-BKM120] results in increased expression of LINC01852 mRNA (PMID 36139627)
- [sotorasib co-treated with trametinib co-treated with NVP-BKM120] results in increased expression of LINC01963 mRNA (PMID 36139627)
- [sotorasib co-treated with trametinib co-treated with NVP-BKM120] results in increased expression of LINC02102 mRNA (PMID 36139627)
- [sotorasib co-treated with trametinib co-treated with NVP-BKM120] results in increased expression of LINC02449 mRNA (PMID 36139627)
- [sotorasib co-treated with trametinib co-treated with NVP-BKM120] results in increased expression of LINC02593 mRNA (PMID 36139627)
- [sotorasib co-treated with trametinib co-treated with NVP-BKM120] results in increased expression of LINC02643 mRNA (PMID 36139627)
- [sotorasib co-treated with trametinib co-treated with NVP-BKM120] results in decreased expression of LINC02649 mRNA (PMID 36139627)
- [sotorasib co-treated with trametinib co-treated with NVP-BKM120] results in decreased expression of LINC02724 mRNA (PMID 36139627)
- [sotorasib co-treated with trametinib co-treated with NVP-BKM120] results in increased expression of LINC03033 mRNA (PMID 36139627)
- [sotorasib co-treated with trametinib co-treated with NVP-BKM120] results in decreased expression of LINC03040 mRNA (PMID 36139627)
- [sotorasib co-treated with trametinib co-treated with NVP-BKM120] results in decreased expression of LIPG mRNA (PMID 36139627)
- [sotorasib co-treated with trametinib co-treated with NVP-BKM120] results in decreased expression of LIPH mRNA (PMID 36139627)
- [sotorasib co-treated with trametinib co-treated with NVP-BKM120] results in decreased expression of LONRF3 mRNA (PMID 36139627)
- [sotorasib co-treated with trametinib co-treated with NVP-BKM120] results in decreased expression of LOX mRNA (PMID 36139627)
- [sotorasib co-treated with trametinib co-treated with NVP-BKM120] results in decreased expression of LRATD2 mRNA (PMID 36139627)
- [sotorasib co-treated with trametinib co-treated with NVP-BKM120] results in increased expression of LRRC37A3 mRNA (PMID 36139627)
- [sotorasib co-treated with trametinib co-treated with NVP-BKM120] results in increased expression of LSR mRNA (PMID 36139627)
- [sotorasib co-treated with trametinib co-treated with NVP-BKM120] results in increased expression of LTBP1 mRNA (PMID 36139627)
- [sotorasib co-treated with trametinib co-treated with NVP-BKM120] results in decreased expression of LTBP2 mRNA (PMID 36139627)
- [sotorasib co-treated with trametinib co-treated with NVP-BKM120] results in decreased expression of LUCAT1 mRNA (PMID 36139627)
- [sotorasib co-treated with trametinib co-treated with NVP-BKM120] results in decreased expression of LYST mRNA (PMID 36139627)
- [sotorasib co-treated with trametinib co-treated with NVP-BKM120] results in increased expression of LZTS1 mRNA (PMID 36139627)
- [sotorasib co-treated with trametinib co-treated with NVP-BKM120] results in decreased expression of MAD1L1 mRNA (PMID 36139627)
- [sotorasib co-treated with trametinib co-treated with NVP-BKM120] results in decreased expression of MAFF mRNA (PMID 36139627)
- [sotorasib co-treated with trametinib co-treated with NVP-BKM120] results in increased expression of MAP1A mRNA (PMID 36139627)
- trametinib affects the expression of and affects the lipidation of MAP1LC3B protein (PMID 30339727)
- MAP2K1 protein mutant form results in decreased susceptibility to trametinib (PMID 29768711)
- [MAP2K1 protein mutant form results in decreased susceptibility to trametinib] inhibits the reaction [trametinib results in decreased phosphorylation of MAPK1 protein] (PMID 29768711)
- [MAP2K1 protein mutant form results in decreased susceptibility to trametinib] inhibits the reaction [trametinib results in decreased phosphorylation of MAPK3 protein] (PMID 29768711)
- [sotorasib co-treated with trametinib co-treated with NVP-BKM120] results in increased expression of MAP3K4-AS1 mRNA (PMID 36139627)
- [sotorasib co-treated with trametinib co-treated with NVP-BKM120] results in increased expression of MAP4K1 mRNA (PMID 36139627)
- [APS-2-79 results in increased susceptibility to trametinib] which results in increased phosphorylation of MAPK1 protein (PMID 27556948)
- [omipalisib co-treated with trametinib] results in decreased phosphorylation of MAPK1 protein (PMID 22733540)
- trametinib inhibits the reaction [AZD5991 results in increased phosphorylation of MAPK1 protein] (PMID 36346691)
- trametinib inhibits the reaction [physapubescin B results in increased phosphorylation of MAPK1 protein] (PMID 33035574)
- trametinib inhibits the reaction [tapotoclax results in increased phosphorylation of MAPK1 protein] (PMID 36346691)
- [APS-2-79 results in increased susceptibility to trametinib] which results in increased phosphorylation of MAPK3 protein (PMID 27556948)
- [omipalisib co-treated with trametinib] results in decreased phosphorylation of MAPK3 protein (PMID 22733540)
- trametinib inhibits the reaction [AZD5991 results in increased phosphorylation of MAPK3 protein] (PMID 36346691)
- trametinib inhibits the reaction [physapubescin B results in increased phosphorylation of MAPK3 protein] (PMID 33035574)
- trametinib inhibits the reaction [tapotoclax results in increased phosphorylation of MAPK3 protein] (PMID 36346691)
- [sotorasib co-treated with trametinib co-treated with NVP-BKM120] results in decreased expression of MARCHF4 mRNA (PMID 36139627)
- [sotorasib co-treated with trametinib co-treated with NVP-BKM120] results in decreased expression of MAST4 mRNA (PMID 36139627)
- [sotorasib co-treated with trametinib co-treated with NVP-BKM120] results in increased expression of MATN2 mRNA (PMID 36139627)
- trametinib inhibits the reaction [AZD5991 results in increased phosphorylation of MCL1 protein] (PMID 36346691)
- trametinib inhibits the reaction [tapotoclax results in increased phosphorylation of MCL1 protein] (PMID 36346691)
- [sotorasib co-treated with trametinib co-treated with NVP-BKM120] results in decreased expression of MCTP1 mRNA (PMID 36139627)
- [sotorasib co-treated with trametinib co-treated with NVP-BKM120] results in increased expression of MDGA1 mRNA (PMID 36139627)
- [sotorasib co-treated with trametinib co-treated with NVP-BKM120] results in increased expression of MEIS1 mRNA (PMID 36139627)
- [sotorasib co-treated with trametinib co-treated with NVP-BKM120] results in increased expression of MEST mRNA (PMID 36139627)
- [sotorasib co-treated with trametinib co-treated with NVP-BKM120] results in decreased expression of MID1 mRNA (PMID 36139627)
- [sotorasib co-treated with trametinib co-treated with NVP-BKM120] results in decreased expression of MILR1 mRNA (PMID 36139627)
- [sotorasib co-treated with trametinib co-treated with NVP-BKM120] results in increased expression of MINDY2-DT mRNA (PMID 36139627)
- [sotorasib co-treated with trametinib co-treated with NVP-BKM120] results in decreased expression of MIR34AHG mRNA (PMID 36139627)
